Curated chemical-gene interactions, Comparative Toxicogenomics Database
Organism: Homo sapiens

The compound results in increased activity of protein:
- ESR1 (PMID 17716812)

Interactions in context:
- [the compound binds to ESR1 protein] which results in increased activity of ALPL protein (PMID 12650720)
- Fulvestrant inhibits the reaction [[the compound binds to ESR1 protein] which results in increased activity of ALPL protein] (PMID 12650720)

Compound: 6-(1,1-dimethylallyl)naringenin (MeSH C462031)
